MIR4475 (Homo sapiens): relations recorded in Comparative Toxicogenomics Database

MIR4475 is affected by aflatoxin B1 [PMID 30157460]; benzo[a]pyrene [PMID 30157460]; paraquat [PMID 28619522].